Luteoforol (cpd03504) in ModelSEED biochemistry

formula C15H14O6, charge 0, mass 290.0; SMILES Oc1cc(O)c2c(c1)O[C@H](c1ccc(O)c(O)c1)CC2O; InChIKey FSYDWKPCKNCRDI-ABLWVSNPSA-N

Synonyms: 3-Deoxyleucocyanidin; leucoluteolinidin

KEGG C05907; MetaCyc CPD-11941

Consumed in:
- NADP + Luteoforol <=> NADPH + H+ + Eriodictyol (rxn03352, EC 1.1.1.234)
- Luteoforol <=> Luteolinidin (rxn04461)
- O2 + 2-Oxoglutarate + Luteoforol => 2 H2O + CO2 + Succinate + Luteolinidin (rxn47737)